D-Glutamate + Acetyl-CoA <=> N-Acetyl-D-glutamate + CoA
KEGG reaction R13096

Equation:
D-Glutamate + Acetyl-CoA <=> N-Acetyl-D-glutamate + CoA

Compounds:
CoA (C00010, C21H36N7O16P3S)
Acetyl-CoA (C00024, C23H38N7O17P3S)
D-Glutamate (C00217, C5H9NO4)
N-Acetyl-D-glutamate (C22611, C7H11NO5)

Substrate-product pairs:
D-Glutamate / N-Acetyl-D-glutamate (RC00064)

Pathways:
D-Amino acid metabolism (map00470)

Enzymes:
(EC 2.3.1.-)

Orthologs:
D-glutamate N-acetyltransferase (dgcN, K26272)

Comment:
D-glutamate N-acetyltransferase

Cross-references:
RHEA: 76498

References:
Yu Y et al. Novel D-glutamate catabolic pathway in marine Proteobacteria and halophilic archaea. ISME J 17:537-548 (2023) PMID:36690779
